Caption: Scheme of induced immune response following mRNA vaccination. Dendritic cell (DC) maturation upon (ds) mRNA sensing by TLRs (adjuvant effect of mRNA) and subsequent Type I interferon (INF) production [, , ]. Type I INF initiates the transcription of interferon-stimulated genes (ISGs) involved in the DC maturation process, but also activates antiviral enzymes that promote mRNA degradation and inhibit antigen expression (innate immune response) []. The mature DC can express the antigenic proteins and present them on MHC class I and class II to CD8+ (cytotoxic) and CD4+(helper) T cells respectively (adaptive immune response) []. Secreted antigen can be presented through the MHC II pathway to T helper cells and B cells, to generate memory B cells and plasma cells that can engender antigen-specific immune defenses and antibody production resulting in a durable protection [,]. Figure created using BioRender.com.
Paper: From influenza to COVID-19: Lipid nanoparticle mRNA vaccines at the frontiers of infectious diseases. Emily H. Pilkington, et al. Acta Biomater. 2021 Sep 1;131:16-40. PMC8272596, F1
Pathway figure: From influenza to COVID-19: Lipid nanoparticle mRNA vaccines at the frontiers of infectious diseases
